MNXR199618: reaction in the MetaNetX namespace

Reaction: (R)-carnitine (MNXM1105737) + H(+) (MNXM1) + CoA (MNXM727276) = (R)-carnitinyl-CoA (MNXM728470) + H2O (WATER)
Mass and charge balanced.
Compounds:
- (R)-carnitine (MNXM1105737; chebi:16347), C7H15NO3, charge 0, SMILES C[N+](C)(C)C[C@H](O)CC(=O)[O-]
- H(+) (MNXM1; mnx:PROTON), H, charge 1, SMILES [H+]
- CoA (MNXM727276; chebi:57287), C21H32N7O16P3S, charge -4, SMILES CC(C)(COP(=O)([O-])OP(=O)([O-])OC[C@H]1O[C@@H](N2C=NC3=C2N=CN=C3N)[C@H](O)[C@@H]1OP(=O)([O-])[O-])[C@@H](O)C(=O)NCCC(=O)NCCS
- (R)-carnitinyl-CoA (MNXM728470; chebi:60932), C28H46N8O18P3S, charge -3, SMILES CC(C)(COP(=O)([O-])OP(=O)([O-])OC[C@H]1O[C@@H](N2C=NC3=C2N=CN=C3N)[C@H](O)[C@@H]1OP(=O)([O-])[O-])[C@@H](O)C(=O)NCCC(=O)NCCSC(=O)C[C@@H](O)C[N+](C)(C)C
- H2O (WATER; mnx:WATER), H2O, charge 0, SMILES [H]O[H]
EC numbers: 3.1.2

The same reaction in each source database:
- MetaCyc RXN-22886: (R)-carnitinyl-CoA + H2O => L-carnitine + coenzyme A + H+
